HCMV-encoded antagonists of the NFKB signalling pathway
Modulation of the NFκb Signalling Pathway by Human Cytomegalovirus. Meaghan H Hancock, et al. Virology (Hyderabad). 2017 Aug;1(1):104. PMC5659363, Figure 1

HCMV-encoded antagonists of the NFκB signalling pathway. NFκB signalling can be induced by activation of a variety of cell surface receptors as well as HCMV binding and entry. Upstream signalling cascades culminate at the activation of the IKK complex. Several HCMV proteins and miRNAs (shown in red) block activation of the IKK complex or downstream binding of the NFκB transcription factors to their cognate sequences.

Candidate Homo sapiens genes, from OCR of the figure and alias matching: IL1B, RELA, RELB
